Ppp1r9b (MGI:MGI:2387581)
GO-CAM causal activity model. Organism: Mus musculus.

Annotated activities:
- Ppp1r9b has actin binding [author statement supported by traceable reference: PMID 10922077]
- Ppp1r9b acts causally upstream of or within dendrite development [mutant phenotype: PMID 10922077]
- Ppp1r9b acts causally upstream of or within regulation of protein phosphorylation [mutant phenotype: PMID 15218143]
- Ppp1r9b acts causally upstream of or within actin filament organization [physical interaction: PMID 15996550]
- Ppp1r9b acts causally upstream of or within actin cytoskeleton organization [author statement supported by traceable reference: PMID 10922077]
- Ppp1r9b acts causally upstream of or within calcium-mediated signaling (occurs in parotid duct) [mutant phenotype: PMID 17464283]
- Ppp1r9b has protein binding; input Dcx [physical interaction: PMID 14550532]
- Ppp1r9b has protein binding; occurs in brain [physical interaction: PMID 17464283]
- Ppp1r9b has protein binding; input Ppp1r9a [physical interaction: PMID 15996550]
- Ppp1r9b has protein binding; input Rgs2 [physical interaction: PMID 17464283]
- Ppp1r9b has protein binding; input Arhgef2 [physical interaction: PMID 15996550]
Other statements:
- Ppp1r9b (located in cortical actin cytoskeleton) [direct assay: PMID 15996550]
- Ppp1r9b (located in filopodium) [direct assay: PMID 15996550]